Organism: Homo sapiens

Complexes listed under this subunit:
Calcitriol_byCYP27B1: [this subunit] [CellChatDB, CellPhoneDB]

Subunit: CYP27B1